RHEA:11092: glycerol-3-phosphate dehydrogenase (NAD(+)) (part 1 of 4)

Enzyme classification: EC 1.1.1.8, glycerol-3-phosphate dehydrogenase (NAD(+)); EC 1.1.1.94, glycerol-3-phosphate dehydrogenase [NAD(P)(+)]
Equation: sn-glycerol 3-phosphate + NAD(+) = dihydroxyacetone phosphate + NADH + H(+)
Left side:
- sn-glycerol 3-phosphate [sn-glycerol 3-phosphate(2−)]: CHEBI:57597; formula C3H7O6P, charge -2; SMILES O=P([O-])([O-])OC[C@H](O)CO
- NAD(+) [NAD(1−)]: CHEBI:57540; formula C21H26N7O14P2, charge -1; SMILES NC(=O)c1ccc[n+]([C@@H]2O[C@H](COP(=O)([O-])OP(=O)([O-])OC[C@H]3O[C@@H](n4cnc5c(N)ncnc54)[C@H](O)[C@@H]3O)[C@@H](O)[C@H]2O)c1
Right side:
- dihydroxyacetone phosphate [glycerone phosphate(2−)]: CHEBI:57642; formula C3H5O6P, charge -2; SMILES O=C(CO)COP(=O)([O-])[O-]
- NADH [NADH(2−)]: CHEBI:57945; formula C21H27N7O14P2, charge -2; SMILES NC(=O)C1=CN([C@@H]2O[C@H](COP(=O)([O-])OP(=O)([O-])OC[C@H]3O[C@@H](n4cnc5c(N)ncnc54)[C@H](O)[C@@H]3O)[C@@H](O)[C@H]2O)C=CC1
- H(+) [hydron]: CHEBI:15378; formula H, charge 1; SMILES [H+]
Reaction SMILES (left to right): O=P([O-])([O-])OC[C@H](O)CO.NC(=O)C1=CC=C[N+]([C@@H]2O[C@H](COP(=O)([O-])OP(=O)([O-])OC[C@H]3O[C@@H](N4C=NC5=C4N=CN=C5N)[C@H](O)[C@@H]3O)[C@@H](O)[C@H]2O)=C1>>O=C(CO)COP(=O)([O-])[O-].NC(=O)C1=CN([C@@H]2O[C@H](COP(=O)([O-])OP(=O)([O-])OC[C@H]3O[C@@H](N4C=NC5=C4N=CN=C5N)[C@H](O)[C@@H]3O)[C@@H](O)[C@H]2O)C=CC1.[H+]
Status: approved, chemically balanced.
Gene Ontology function: GO:0141152 glycerol-3-phosphate dehydrogenase (NAD+) activity
Cross-references: MetaCyc 1.1.1.8-RXN; EcoCyc GLYC3PDEHYDROGBIOSYN-RXN; MetaCyc GLYC3PDEHYDROGBIOSYN-RXN; Reactome R-HSA-75889.3; KEGG R00842
Specific form of: a secondary alcohol + NAD(+) = a ketone + NADH + H(+) (RHEA:10740); sn-glycerol 3-phosphate + A = dihydroxyacetone phosphate + AH2 (RHEA:68972)

Enzymes curated in Swiss-Prot (646 proteins, 624 organisms):
- Arabidopsis thaliana (Mouse-ear cress): GPDHC1, Glycerol-3-phosphate dehydrogenase [NAD(+)] GPDHC1, cytosolic (O22216); GLY1, Glycerol-3-phosphate dehydrogenase [NAD(+)] 2, chloroplastic (Q949Q0; experimental; PMID:14729910, PMID:15044700, PMID:22645576); At3g07690, Glycerol-3-phosphate dehydrogenase [NAD(+)] At3g07690, cytosolic (Q9S785; by similarity); DHAPRD, Glycerol-3-phosphate dehydrogenase [NAD(+)] 1, chloroplastic (Q9SCX9)
- Escherichia coli (strain K12): gpsA, Glycerol-3-phosphate dehydrogenase [NAD(P)+] (P0A6S7; physiological direction right-to-left; experimental; PMID:28326)
- Homo sapiens (Human): GPD1, Glycerol-3-phosphate dehydrogenase [NAD(+)], cytoplasmic (P21695; physiological direction left-to-right; experimental; PMID:7772607); GPD1L, Glycerol-3-phosphate dehydrogenase 1-like protein (Q8N335; physiological direction left-to-right; experimental; PMID:19666841)
- Saccharomyces cerevisiae (strain ATCC 204508 / S288c) (Baker's yeast): GPD2, Glycerol-3-phosphate dehydrogenase [NAD(+)] 2, mitochondrial (P41911; experimental; PMID:9171333); GPD1, Glycerol-3-phosphate dehydrogenase [NAD(+)] 1 (Q00055; experimental; PMID:8196651)
- Acaryochloris marina (strain MBIC 11017): gpsA, Glycerol-3-phosphate dehydrogenase [NAD(P)+] (B0C2F0; physiological direction right-to-left; by sequence model)
- Acholeplasma laidlawii (strain PG-8A): gpsA, Glycerol-3-phosphate dehydrogenase [NAD(P)+] (A9NGK6; physiological direction right-to-left; by sequence model)
- Acidiphilium cryptum (strain JF-5): gpsA, Glycerol-3-phosphate dehydrogenase [NAD(P)+] (A5FYL0; physiological direction right-to-left; by sequence model)
- Acidithiobacillus ferrooxidans (strain ATCC 23270 / DSM 14882 / CIP 104768 / NCIMB 8455) (Ferrobacillus ferrooxidans (strain ATCC 23270)): gpsA, Glycerol-3-phosphate dehydrogenase [NAD(P)+] (B7J4Y4; physiological direction right-to-left; by sequence model)
- Acidithiobacillus ferrooxidans (strain ATCC 53993 / BNL-5-31) (Leptospirillum ferrooxidans (ATCC 53993)): gpsA, Glycerol-3-phosphate dehydrogenase [NAD(P)+] (B5EKH1; physiological direction right-to-left; by sequence model)
- Acidobacterium capsulatum (strain ATCC 51196 / DSM 11244 / BCRC 80197 / JCM 7670 / NBRC 15755 / NCIMB 13165 / 161): gpsA, Glycerol-3-phosphate dehydrogenase [NAD(P)+] (C1F6U2; physiological direction right-to-left; by sequence model)
- Acidovorax ebreus (strain TPSY) (Diaphorobacter sp. (strain TPSY)): gpsA, Glycerol-3-phosphate dehydrogenase [NAD(P)+] (B9MEY8; physiological direction right-to-left; by sequence model)
- Acidovorax sp. (strain JS42): gpsA, Glycerol-3-phosphate dehydrogenase [NAD(P)+] (A1WBI9; physiological direction right-to-left; by sequence model)
- Acinetobacter baumannii (strain AB0057): gpsA, Glycerol-3-phosphate dehydrogenase [NAD(P)+] (B7I2M0; physiological direction right-to-left; by sequence model)
- Acinetobacter baumannii (strain AB307-0294): gpsA, Glycerol-3-phosphate dehydrogenase [NAD(P)+] (B7GZW3; physiological direction right-to-left; by sequence model)
- Acinetobacter baumannii (strain ACICU): gpsA, Glycerol-3-phosphate dehydrogenase [NAD(P)+] (B2HUU0; physiological direction right-to-left; by sequence model)
- Acinetobacter baumannii (strain ATCC 17978 / DSM 105126 / CIP 53.77 / LMG 1025 / NCDC KC755 / 5377): gpsA, Glycerol-3-phosphate dehydrogenase [NAD(P)+] (A3M6Y6; physiological direction right-to-left; by sequence model)
- Acinetobacter baumannii (strain AYE): gpsA, Glycerol-3-phosphate dehydrogenase [NAD(P)+] (B0V862; physiological direction right-to-left; by sequence model)
- Acinetobacter baumannii (strain SDF): gpsA, Glycerol-3-phosphate dehydrogenase [NAD(P)+] (B0VKB4; physiological direction right-to-left; by sequence model)
- Acinetobacter baylyi (strain ATCC 33305 / BD413 / ADP1): gpsA, Glycerol-3-phosphate dehydrogenase [NAD(P)+] (Q3V7H1; physiological direction right-to-left; by sequence model)
- Actinobacillus pleuropneumoniae serotype 3 (strain JL03): gpsA, Glycerol-3-phosphate dehydrogenase [NAD(P)+] (B0BRA3; physiological direction right-to-left; by sequence model)
- Actinobacillus pleuropneumoniae serotype 5b (strain L20): gpsA, Glycerol-3-phosphate dehydrogenase [NAD(P)+] (A3N2F8; physiological direction right-to-left; by sequence model)
- Actinobacillus pleuropneumoniae serotype 7 (strain AP76): gpsA, Glycerol-3-phosphate dehydrogenase [NAD(P)+] (B3GYJ1; physiological direction right-to-left; by sequence model)
- Aeromonas hydrophila subsp. hydrophila (strain ATCC 7966 / DSM 30187 / BCRC 13018 / CCUG 14551 / JCM 1027 / KCTC 2358 / NCIMB 9240 / NCTC 8049): gpsA, Glycerol-3-phosphate dehydrogenase [NAD(P)+] (A0KF08; physiological direction right-to-left; by sequence model)
- Aeromonas salmonicida (strain A449): gpsA, Glycerol-3-phosphate dehydrogenase [NAD(P)+] (A4ST20; physiological direction right-to-left; by sequence model)
- Afipia carboxidovorans (strain ATCC 49405 / DSM 1227 / KCTC 32145 / OM5) (Oligotropha carboxidovorans): gpsA, Glycerol-3-phosphate dehydrogenase [NAD(P)+] (B6JAF0; physiological direction right-to-left; by sequence model)
- Agathobacter rectalis (strain ATCC 33656 / DSM 3377 / JCM 17463 / KCTC 5835 / VPI 0990) (Eubacterium rectale): gpsA, Glycerol-3-phosphate dehydrogenase [NAD(P)+] (C4ZD61; physiological direction right-to-left; by sequence model)
- Agrobacterium fabrum (strain C58 / ATCC 33970) (Agrobacterium tumefaciens (strain C58)): gpsA, Glycerol-3-phosphate dehydrogenase [NAD(P)+] (Q8UC48; physiological direction right-to-left; by sequence model)
- Albidiferax ferrireducens (strain ATCC BAA-621 / DSM 15236 / T118) (Rhodoferax ferrireducens): gpsA, Glycerol-3-phosphate dehydrogenase [NAD(P)+] (Q21YV6; physiological direction right-to-left; by sequence model)
- Alcanivorax borkumensis (strain ATCC 700651 / DSM 11573 / NCIMB 13689 / SK2): gpsA, Glycerol-3-phosphate dehydrogenase [NAD(P)+] (Q0VPG2; physiological direction right-to-left; by sequence model)
- Aliivibrio fischeri (strain ATCC 700601 / ES114) (Vibrio fischeri): gpsA, Glycerol-3-phosphate dehydrogenase [NAD(P)+] (Q5E2A3; physiological direction right-to-left; by sequence model)
- Alkalilimnicola ehrlichii (strain ATCC BAA-1101 / DSM 17681 / MLHE-1): gpsA, Glycerol-3-phosphate dehydrogenase [NAD(P)+] (Q0A5H5; physiological direction right-to-left; by sequence model)
- Anaeromyxobacter dehalogenans (strain 2CP-C): gpsA, Glycerol-3-phosphate dehydrogenase [NAD(P)+] (Q2IMY8; physiological direction right-to-left; by sequence model)
- Anaeromyxobacter dehalogenans (strain ATCC BAA-258 / DSM 21875 / 2CP-1): gpsA, Glycerol-3-phosphate dehydrogenase [NAD(P)+] (B8JAX1; physiological direction right-to-left; by sequence model)
- Anaeromyxobacter sp. (strain K): gpsA, Glycerol-3-phosphate dehydrogenase [NAD(P)+] (B4UB18; physiological direction right-to-left; by sequence model)
- Anaplasma marginale (strain St. Maries): gpsA, Glycerol-3-phosphate dehydrogenase [NAD(P)+] (Q5PA02; physiological direction right-to-left; by sequence model)
- Anaplasma phagocytophilum (strain HZ): gpsA, Glycerol-3-phosphate dehydrogenase [NAD(P)+] (Q2GLD0; physiological direction right-to-left; by sequence model)
- Aquifex aeolicus (strain VF5): gpsA, Glycerol-3-phosphate dehydrogenase [NAD(P)+] (O67555; physiological direction right-to-left; by sequence model)
- Aromatoleum aromaticum (strain DSM 19018 / LMG 30748 / EbN1) (Azoarcus sp. (strain EbN1)): gpsA, Glycerol-3-phosphate dehydrogenase [NAD(P)+] (Q5P7M9; physiological direction right-to-left; by sequence model)
- Aster yellows witches'-broom phytoplasma (strain AYWB): gpsA, Glycerol-3-phosphate dehydrogenase [NAD(P)+] (Q2NIZ6; physiological direction right-to-left; by sequence model)
- Azorhizobium caulinodans (strain ATCC 43989 / DSM 5975 / JCM 20966 / LMG 6465 / NBRC 14845 / NCIMB 13405 / ORS 571): gpsA, Glycerol-3-phosphate dehydrogenase [NAD(P)+] (A8IJ80; physiological direction right-to-left; by sequence model)
- Azotobacter vinelandii (strain DJ / ATCC BAA-1303): gpsA, Glycerol-3-phosphate dehydrogenase [NAD(P)+] (C1DLY5; physiological direction right-to-left; by sequence model)
- Bacillus anthracis: gpsA, Glycerol-3-phosphate dehydrogenase [NAD(P)+] (Q81SW8; physiological direction right-to-left; by sequence model)
- Bacillus anthracis (strain A0248): gpsA, Glycerol-3-phosphate dehydrogenase [NAD(P)+] (C3P592; physiological direction right-to-left; by sequence model)
- Bacillus anthracis (strain CDC 684 / NRRL 3495): gpsA, Glycerol-3-phosphate dehydrogenase [NAD(P)+] (C3L9F3; physiological direction right-to-left; by sequence model)
- Bacillus cereus (strain 03BB102): gpsA, Glycerol-3-phosphate dehydrogenase [NAD(P)+] (C1EN02; physiological direction right-to-left; by sequence model)
- Bacillus cereus (strain AH187): gpsA, Glycerol-3-phosphate dehydrogenase [NAD(P)+] (B7HL15; physiological direction right-to-left; by sequence model)
- Bacillus cereus (strain AH820): gpsA, Glycerol-3-phosphate dehydrogenase [NAD(P)+] (B7JGZ0; physiological direction right-to-left; by sequence model)
- Bacillus cereus (strain ATCC 10987 / NRS 248): gpsA, Glycerol-3-phosphate dehydrogenase [NAD(P)+] (P61737; physiological direction right-to-left; by sequence model)
- Bacillus cereus (strain ATCC 14579 / DSM 31 / CCUG 7414 / JCM 2152 / NBRC 15305 / NCIMB 9373 / NCTC 2599 / NRRL B-3711): gpsA, Glycerol-3-phosphate dehydrogenase [NAD(P)+] (Q81FR4; physiological direction right-to-left; by sequence model)
- Bacillus cereus (strain B4264): gpsA, Glycerol-3-phosphate dehydrogenase [NAD(P)+] (B7HHQ8; physiological direction right-to-left; by sequence model)
- Bacillus cereus (strain G9842): gpsA, Glycerol-3-phosphate dehydrogenase [NAD(P)+] (B7IP83; physiological direction right-to-left; by sequence model)
- Bacillus cereus (strain Q1): gpsA, Glycerol-3-phosphate dehydrogenase [NAD(P)+] (B9IVM7; physiological direction right-to-left; by sequence model)
- Bacillus cereus (strain ZK / E33L): gpsA, Glycerol-3-phosphate dehydrogenase [NAD(P)+] (Q63DM7; physiological direction right-to-left; by sequence model)
- Bacillus cytotoxicus (strain DSM 22905 / CIP 110041 / 391-98 / NVH 391-98): gpsA, Glycerol-3-phosphate dehydrogenase [NAD(P)+] (A7GN42; physiological direction right-to-left; by sequence model)
- Bacillus licheniformis (strain ATCC 14580 / DSM 13 / JCM 2505 / CCUG 7422 / NBRC 12200 / NCIMB 9375 / NCTC 10341 / NRRL NRS-1264 / Gibson 46): gpsA, Glycerol-3-phosphate dehydrogenase [NAD(P)+] (Q65I16; physiological direction right-to-left; by sequence model)
- Bacillus mycoides (strain KBAB4) (Bacillus weihenstephanensis): gpsA, Glycerol-3-phosphate dehydrogenase [NAD(P)+] (A9VMB4; physiological direction right-to-left; by sequence model)
- Bacillus pumilus (strain SAFR-032): gpsA, Glycerol-3-phosphate dehydrogenase [NAD(P)+] (A8FEL7; physiological direction right-to-left; by sequence model)
- Bacillus subtilis (strain 168): gpsA, Glycerol-3-phosphate dehydrogenase [NAD(P)+] (P46919; physiological direction right-to-left; by sequence model)
- Bacillus thuringiensis (strain Al Hakam): gpsA, Glycerol-3-phosphate dehydrogenase [NAD(P)+] (A0RBW0; physiological direction right-to-left; by sequence model)
- Bacillus thuringiensis subsp. konkukian (strain 97-27): gpsA, Glycerol-3-phosphate dehydrogenase [NAD(P)+] (Q6HL50; physiological direction right-to-left; by sequence model)
- Bacillus velezensis (strain DSM 23117 / BGSC 10A6 / LMG 26770 / FZB42) (Bacillus amyloliquefaciens subsp. plantarum): gpsA, Glycerol-3-phosphate dehydrogenase [NAD(P)+] (A7Z635; physiological direction right-to-left; by sequence model)
- Bartonella bacilliformis (strain ATCC 35685 / KC583 / Herrer 020/F12,63): gpsA, Glycerol-3-phosphate dehydrogenase [NAD(P)+] (A1UTZ3; physiological direction right-to-left; by sequence model)
- Bartonella henselae (strain ATCC 49882 / DSM 28221 / CCUG 30454 / Houston 1) (Rochalimaea henselae): gpsA, Glycerol-3-phosphate dehydrogenase [NAD(P)+] (Q6G518; physiological direction right-to-left; by sequence model)
- Bartonella quintana (strain Toulouse) (Rochalimaea quintana): gpsA, Glycerol-3-phosphate dehydrogenase [NAD(P)+] (Q6G0U8; physiological direction right-to-left; by sequence model)
- Bartonella tribocorum (strain DSM 28219 / CCUG 45778 / CIP 105476 / IBS 506): gpsA, Glycerol-3-phosphate dehydrogenase [NAD(P)+] (A9IM16; physiological direction right-to-left; by sequence model)
- Baumannia cicadellinicola subsp. Homalodisca coagulata: gpsA, Glycerol-3-phosphate dehydrogenase [NAD(P)+] (Q1LTT0; physiological direction right-to-left; by sequence model)
- Beijerinckia indica subsp. indica (strain ATCC 9039 / DSM 1715 / NCIMB 8712): gpsA, Glycerol-3-phosphate dehydrogenase [NAD(P)+] (B2ID14; physiological direction right-to-left; by sequence model)
- Bifidobacterium longum (strain DJO10A): gpsA, Glycerol-3-phosphate dehydrogenase [NAD(P)+] (B3DTU0; physiological direction right-to-left; by sequence model)
- Bifidobacterium longum (strain NCC 2705): gpsA, Glycerol-3-phosphate dehydrogenase [NAD(P)+] (Q8G7C3; physiological direction right-to-left; by sequence model)
- Bifidobacterium longum subsp. infantis (strain ATCC 15697 / DSM 20088 / JCM 1222 / NCTC 11817 / S12): gpsA, Glycerol-3-phosphate dehydrogenase [NAD(P)+] (B7GU03; physiological direction right-to-left; by sequence model)
- Blochmanniella floridana: gpsA, Glycerol-3-phosphate dehydrogenase [NAD(P)+] (Q7VRK7; physiological direction right-to-left; by sequence model)
- Blochmanniella pennsylvanica (strain BPEN): gpsA, Glycerol-3-phosphate dehydrogenase [NAD(P)+] (Q491Y0; physiological direction right-to-left; by sequence model)
- Bordetella avium (strain 197N): gpsA, Glycerol-3-phosphate dehydrogenase [NAD(P)+] (Q2L0B2; physiological direction right-to-left; by sequence model)
- Bordetella bronchiseptica (strain ATCC BAA-588 / NCTC 13252 / RB50) (Alcaligenes bronchisepticus): gpsA, Glycerol-3-phosphate dehydrogenase [NAD(P)+] (Q7WQN6; physiological direction right-to-left; by sequence model)
- Bordetella parapertussis (strain 12822 / ATCC BAA-587 / NCTC 13253): gpsA, Glycerol-3-phosphate dehydrogenase [NAD(P)+] (Q7W1R0; physiological direction right-to-left; by sequence model)
- Bordetella pertussis (strain Tohama I / ATCC BAA-589 / NCTC 13251): gpsA, Glycerol-3-phosphate dehydrogenase [NAD(P)+] (Q7VS47; physiological direction right-to-left; by sequence model)
- Bos taurus (Bovine): GPD1, Glycerol-3-phosphate dehydrogenase [NAD(+)], cytoplasmic (Q5EA88; physiological direction left-to-right; by similarity)
- Brachyspira hyodysenteriae (strain ATCC 49526 / WA1): gpsA, Glycerol-3-phosphate dehydrogenase [NAD(P)+] (C0QYQ8; physiological direction right-to-left; by sequence model)
- Bradyrhizobium diazoefficiens (strain JCM 10833 / BCRC 13528 / IAM 13628 / NBRC 14792 / USDA 110): gpsA, Glycerol-3-phosphate dehydrogenase [NAD(P)+] (Q89WW0; physiological direction right-to-left; by sequence model)
- Bradyrhizobium sp. (strain BTAi1 / ATCC BAA-1182): gpsA, Glycerol-3-phosphate dehydrogenase [NAD(P)+] (A5E8T9; physiological direction right-to-left; by sequence model)
- Bradyrhizobium sp. (strain ORS 278): gpsA, Glycerol-3-phosphate dehydrogenase [NAD(P)+] (A4YK34; physiological direction right-to-left; by sequence model)
- Brucella abortus (strain 2308): gpsA, Glycerol-3-phosphate dehydrogenase [NAD(P)+] (Q2YLR3; physiological direction right-to-left; by sequence model)
- Brucella abortus (strain S19): gpsA, Glycerol-3-phosphate dehydrogenase [NAD(P)+] (B2S844; physiological direction right-to-left; by sequence model)
- Brucella abortus biovar 1 (strain 9-941): gpsA, Glycerol-3-phosphate dehydrogenase [NAD(P)+] (Q57B06; physiological direction right-to-left; by sequence model)
- Brucella canis (strain ATCC 23365 / NCTC 10854 / RM-666): gpsA, Glycerol-3-phosphate dehydrogenase [NAD(P)+] (A9M8M4; physiological direction right-to-left; by sequence model)
- Brucella melitensis biotype 1 (strain ATCC 23456 / CCUG 17765 / NCTC 10094 / 16M): gpsA, Glycerol-3-phosphate dehydrogenase [NAD(P)+] (P64186; physiological direction right-to-left; by sequence model)
- Brucella melitensis biotype 2 (strain ATCC 23457): gpsA, Glycerol-3-phosphate dehydrogenase [NAD(P)+] (C0RFD3; physiological direction right-to-left; by sequence model)
- Brucella ovis (strain ATCC 25840 / 63/290 / NCTC 10512): gpsA, Glycerol-3-phosphate dehydrogenase [NAD(P)+] (A5VSL7; physiological direction right-to-left; by sequence model)
- Brucella suis (strain ATCC 23445 / NCTC 10510): gpsA, Glycerol-3-phosphate dehydrogenase [NAD(P)+] (B0CIE1; physiological direction right-to-left; by sequence model)
- Brucella suis biovar 1 (strain 1330): gpsA, Glycerol-3-phosphate dehydrogenase [NAD(P)+] (P64187; physiological direction right-to-left; by sequence model)
- Burkholderia ambifaria (strain ATCC BAA-244 / DSM 16087 / CCUG 44356 / LMG 19182 / AMMD) (Burkholderia cepacia (strain AMMD)): gpsA, Glycerol-3-phosphate dehydrogenase [NAD(P)+] (Q0BBK9; physiological direction right-to-left; by sequence model)
- Burkholderia ambifaria (strain MC40-6): gpsA, Glycerol-3-phosphate dehydrogenase [NAD(P)+] (B1YNA2; physiological direction right-to-left; by sequence model)
- Burkholderia cenocepacia (strain ATCC BAA-245 / DSM 16553 / LMG 16656 / NCTC 13227 / J2315 / CF5610) (Burkholderia cepacia (strain J2315)): gpsA, Glycerol-3-phosphate dehydrogenase [NAD(P)+] (B4EA68; physiological direction right-to-left; by sequence model)
- Burkholderia cenocepacia (strain HI2424): gpsA, Glycerol-3-phosphate dehydrogenase [NAD(P)+] (A0KAS6; physiological direction right-to-left; by sequence model)
- Burkholderia lata (strain ATCC 17760 / DSM 23089 / LMG 22485 / NCIMB 9086 / R18194 / 383): gpsA, Glycerol-3-phosphate dehydrogenase [NAD(P)+] (Q39CP0; physiological direction right-to-left; by sequence model)
- Burkholderia mallei (strain ATCC 23344): gpsA, Glycerol-3-phosphate dehydrogenase [NAD(P)+] (Q62F47; physiological direction right-to-left; by sequence model)
- Burkholderia mallei (strain NCTC 10229): gpsA, Glycerol-3-phosphate dehydrogenase [NAD(P)+] (A2S629; physiological direction right-to-left; by sequence model)
- Burkholderia mallei (strain NCTC 10247): gpsA, Glycerol-3-phosphate dehydrogenase [NAD(P)+] (A3MQ27; physiological direction right-to-left; by sequence model)
- Burkholderia mallei (strain SAVP1): gpsA, Glycerol-3-phosphate dehydrogenase [NAD(P)+] (A1UZX5; physiological direction right-to-left; by sequence model)
- Burkholderia multivorans (strain ATCC 17616 / 249): gpsA, Glycerol-3-phosphate dehydrogenase [NAD(P)+] (A9AEK1; physiological direction right-to-left; by sequence model)
- Burkholderia orbicola (strain AU 1054): gpsA, Glycerol-3-phosphate dehydrogenase [NAD(P)+] (Q1BTB5; physiological direction right-to-left; by sequence model)
- Burkholderia orbicola (strain MC0-3): gpsA, Glycerol-3-phosphate dehydrogenase [NAD(P)+] (B1JZ57; physiological direction right-to-left; by sequence model)
- Burkholderia pseudomallei (strain 1106a): gpsA, Glycerol-3-phosphate dehydrogenase [NAD(P)+] (A3NR13; physiological direction right-to-left; by sequence model)
- Burkholderia pseudomallei (strain 1710b): gpsA, Glycerol-3-phosphate dehydrogenase [NAD(P)+] (Q3JWH3; physiological direction right-to-left; by sequence model)
- Burkholderia pseudomallei (strain K96243): gpsA, Glycerol-3-phosphate dehydrogenase [NAD(P)+] (Q63XU3; physiological direction right-to-left; by sequence model)
- Burkholderia thailandensis (strain ATCC 700388 / DSM 13276 / CCUG 48851 / CIP 106301 / E264): gpsA, Glycerol-3-phosphate dehydrogenase [NAD(P)+] (Q2T1H1; physiological direction right-to-left; by sequence model)
- Burkholderia vietnamiensis (strain G4 / LMG 22486) (Burkholderia cepacia (strain R1808)): gpsA, Glycerol-3-phosphate dehydrogenase [NAD(P)+] (A4JI41; physiological direction right-to-left; by sequence model)
- Caenorhabditis elegans: gpdh-2, Probable glycerol-3-phosphate dehydrogenase 2 (P34517)
- Caldanaerobacter subterraneus subsp. tengcongensis (strain DSM 15242 / JCM 11007 / NBRC 100824 / MB4) (Thermoanaerobacter tengcongensis): gpsA, Glycerol-3-phosphate dehydrogenase [NAD(P)+] (Q8R9J3; physiological direction right-to-left; by sequence model)
- Campylobacter jejuni (strain RM1221): gpsA, Glycerol-3-phosphate dehydrogenase [NAD(P)+] (Q5HTR8; physiological direction right-to-left; by sequence model)
- Campylobacter jejuni subsp. doylei (strain ATCC BAA-1458 / RM4099 / 269.97): gpsA, Glycerol-3-phosphate dehydrogenase [NAD(P)+] (A7H2I1; physiological direction right-to-left; by sequence model)
- Campylobacter jejuni subsp. jejuni serotype O:2 (strain ATCC 700819 / NCTC 11168): gpsA, Glycerol-3-phosphate dehydrogenase [NAD(P)+] (Q9PN99; physiological direction right-to-left; by sequence model)
- Campylobacter jejuni subsp. jejuni serotype O:23/36 (strain 81-176): gpsA, Glycerol-3-phosphate dehydrogenase [NAD(P)+] (A1W0I0; physiological direction right-to-left; by sequence model)
- Campylobacter jejuni subsp. jejuni serotype O:6 (strain 81116 / NCTC 11828): gpsA, Glycerol-3-phosphate dehydrogenase [NAD(P)+] (A8FMQ2; physiological direction right-to-left; by sequence model)
- Campylobacter lari (strain RM2100 / D67 / ATCC BAA-1060): gpsA, Glycerol-3-phosphate dehydrogenase [NAD(P)+] (B9KD88; physiological direction right-to-left; by sequence model)
- Candida albicans (strain SC5314 / ATCC MYA-2876) (Yeast): GPD2, Glycerol-3-phosphate dehydrogenase [NAD(+)] 2 (Q59W33; by sequence model)
- Candida glabrata (strain ATCC 2001 / BCRC 20586 / JCM 3761 / NBRC 0622 / NRRL Y-65 / CBS 138) (Yeast) (Nakaseomyces glabratus): GPD1, Glycerol-3-phosphate dehydrogenase [NAD(+)] 1 (Q6FN96); GPD2, Glycerol-3-phosphate dehydrogenase [NAD(+)] 2 (Q6FWJ7)
- Candida tropicalis (Yeast): GPD, Glycerol-3-phosphate dehydrogenase [NAD(+)] (Q4PNS1)
- Carboxydothermus hydrogenoformans (strain ATCC BAA-161 / DSM 6008 / Z-2901): gpsA, Glycerol-3-phosphate dehydrogenase [NAD(P)+] (Q3AAU8; physiological direction right-to-left; by sequence model)
- Caulobacter sp. (strain K31): gpsA, Glycerol-3-phosphate dehydrogenase [NAD(P)+] (B0T285; physiological direction right-to-left; by sequence model)
- Caulobacter vibrioides (strain ATCC 19089 / CIP 103742 / CB 15) (Caulobacter crescentus): gpsA, Glycerol-3-phosphate dehydrogenase [NAD(P)+] (P58141; physiological direction right-to-left; by sequence model)
- Cellvibrio japonicus (strain Ueda107) (Pseudomonas fluorescens subsp. cellulosa): gpsA, Glycerol-3-phosphate dehydrogenase [NAD(P)+] (B3PHG2; physiological direction right-to-left; by sequence model)
- Cereibacter sphaeroides (strain ATCC 17023 / DSM 158 / JCM 6121 / CCUG 31486 / LMG 2827 / NBRC 12203 / NCIMB 8253 / ATH 2.4.1.) (Rhodobacter sphaeroides): gpsA, Glycerol-3-phosphate dehydrogenase [NAD(P)+] (Q3J6D1; physiological direction right-to-left; by sequence model)
- Chelativorans sp. (strain BNC1): gpsA, Glycerol-3-phosphate dehydrogenase [NAD(P)+] (Q11DE9; physiological direction right-to-left; by sequence model)
- Chlamydia abortus (strain DSM 27085 / S26/3) (Chlamydophila abortus): gpsA, Glycerol-3-phosphate dehydrogenase [NAD(P)+] (Q5L4X5; physiological direction right-to-left; by sequence model)
- Chlamydia caviae (strain ATCC VR-813 / DSM 19441 / 03DC25 / GPIC) (Chlamydophila caviae): gpsA, Glycerol-3-phosphate dehydrogenase [NAD(P)+] (Q821M8; physiological direction right-to-left; by sequence model)
- Chlamydia felis (strain Fe/C-56) (Chlamydophila felis): gpsA, Glycerol-3-phosphate dehydrogenase [NAD(P)+] (Q256B4; physiological direction right-to-left; by sequence model)
- Chlamydia muridarum (strain MoPn / Nigg): gpsA, Glycerol-3-phosphate dehydrogenase [NAD(P)+] (Q9PLL2; physiological direction right-to-left; by sequence model)
- Chlamydia pneumoniae (Chlamydophila pneumoniae): gpsA, Glycerol-3-phosphate dehydrogenase [NAD(P)+] (Q9Z751; physiological direction right-to-left; by sequence model)
- Chlamydia trachomatis serovar A (strain ATCC VR-571B / DSM 19440 / HAR-13): gpsA, Glycerol-3-phosphate dehydrogenase [NAD(P)+] (Q3KKY0; physiological direction right-to-left; by sequence model)
- Chlamydia trachomatis serovar D (strain ATCC VR-885 / DSM 19411 / UW-3/Cx): gpsA, Glycerol-3-phosphate dehydrogenase [NAD(P)+] (O84719; physiological direction right-to-left; by sequence model)
- Chlamydia trachomatis serovar L2 (strain ATCC VR-902B / DSM 19102 / 434/Bu): gpsA, Glycerol-3-phosphate dehydrogenase [NAD(P)+] (B0B8U0; physiological direction right-to-left; by sequence model)
- Chlamydia trachomatis serovar L2b (strain UCH-1/proctitis): gpsA, Glycerol-3-phosphate dehydrogenase [NAD(P)+] (B0BAG9; physiological direction right-to-left; by sequence model)
- Chlorobaculum tepidum (strain ATCC 49652 / DSM 12025 / NBRC 103806 / TLS) (Chlorobium tepidum): gpsA, Glycerol-3-phosphate dehydrogenase [NAD(P)+] (Q8KG76; physiological direction right-to-left; by sequence model)
- Chlorobium chlorochromatii (strain CaD3): gpsA, Glycerol-3-phosphate dehydrogenase [NAD(P)+] (Q3AP01; physiological direction right-to-left; by sequence model)
- Chlorobium limicola (strain DSM 245 / NBRC 103803 / 6330): gpsA, Glycerol-3-phosphate dehydrogenase [NAD(P)+] (B3EI28; physiological direction right-to-left; by sequence model)
- Chlorobium luteolum (strain DSM 273 / BCRC 81028 / 2530) (Pelodictyon luteolum): gpsA, Glycerol-3-phosphate dehydrogenase [NAD(P)+] (Q3B182; physiological direction right-to-left; by sequence model)
- Chlorobium phaeobacteroides (strain BS1): gpsA, Glycerol-3-phosphate dehydrogenase [NAD(P)+] (B3EPU7; physiological direction right-to-left; by sequence model)
- Chlorobium phaeobacteroides (strain DSM 266 / SMG 266 / 2430): gpsA, Glycerol-3-phosphate dehydrogenase [NAD(P)+] (A1BJJ1; physiological direction right-to-left; by sequence model)
- Chromobacterium violaceum (strain ATCC 12472 / DSM 30191 / JCM 1249 / CCUG 213 / NBRC 12614 / NCIMB 9131 / NCTC 9757 / MK): gpsA, Glycerol-3-phosphate dehydrogenase [NAD(P)+] (Q7NYZ3; physiological direction right-to-left; by sequence model)
- Chromohalobacter israelensis (strain ATCC BAA-138 / DSM 3043 / CIP 106854 / NCIMB 13768 / 1H11) (Chromohalobacter salexigens): gpsA, Glycerol-3-phosphate dehydrogenase [NAD(P)+] (Q1QUM1; physiological direction right-to-left; by sequence model)
- Citrifermentans bemidjiense (strain ATCC BAA-1014 / DSM 16622 / JCM 12645 / Bem) (Geobacter bemidjiensis): gpsA, Glycerol-3-phosphate dehydrogenase [NAD(P)+] (B5E7Q3; physiological direction right-to-left; by sequence model)
- Citrobacter koseri (strain ATCC BAA-895 / CDC 4225-83 / SGSC4696): gpsA, Glycerol-3-phosphate dehydrogenase [NAD(P)+] (A8ARJ5; physiological direction right-to-left; by sequence model)
- Clostridium acetobutylicum (strain ATCC 824 / DSM 792 / JCM 1419 / IAM 19013 / LMG 5710 / NBRC 13948 / NRRL B-527 / VKM B-1787 / 2291 / W): gpsA, Glycerol-3-phosphate dehydrogenase [NAD(P)+] (Q97ID6; physiological direction right-to-left; by sequence model)
- Clostridium beijerinckii (strain ATCC 51743 / NCIMB 8052) (Clostridium acetobutylicum): gpsA, Glycerol-3-phosphate dehydrogenase [NAD(P)+] (A6LSI7; physiological direction right-to-left; by sequence model)
- Clostridium botulinum (strain Alaska E43 / Type E3): gpsA, Glycerol-3-phosphate dehydrogenase [NAD(P)+] (B2V3Z2; physiological direction right-to-left; by sequence model)
- Clostridium botulinum (strain Eklund 17B / Type B): gpsA, Glycerol-3-phosphate dehydrogenase [NAD(P)+] (B2THR0; physiological direction right-to-left; by sequence model)
- Clostridium perfringens (strain 13 / Type A): gpsA, Glycerol-3-phosphate dehydrogenase [NAD(P)+] (Q8XJK2; physiological direction right-to-left; by sequence model)
- Clostridium perfringens (strain ATCC 13124 / DSM 756 / JCM 1290 / NCIMB 6125 / NCTC 8237 / Type A): gpsA, Glycerol-3-phosphate dehydrogenase [NAD(P)+] (Q0TPK0; physiological direction right-to-left; by sequence model)
- Clostridium perfringens (strain SM101 / Type A): gpsA, Glycerol-3-phosphate dehydrogenase [NAD(P)+] (Q0SS67; physiological direction right-to-left; by sequence model)
- Clostridium tetani (strain Massachusetts / E88): gpsA, Glycerol-3-phosphate dehydrogenase [NAD(P)+] (Q895X7; physiological direction right-to-left; by sequence model)
- Colletotrichum gloeosporioides (Anthracnose fungus) (Glomerella cingulata): Glycerol-3-phosphate dehydrogenase [NAD(+)] (Q7Z8E7)
- Colwellia psychrerythraea (strain 34H / ATCC BAA-681) (Vibrio psychroerythus): gpsA, Glycerol-3-phosphate dehydrogenase [NAD(P)+] (Q47VY6; physiological direction right-to-left; by sequence model)
